EC 3.4.25.2: HslU-HslV peptidase (BRENDA) (part 3 of 3)

Variants (continued):
- Ins(435,436) (5 Gly insertion, no amidolytic activity, no activity with casein and SulA-MBP fusion protein, no ATPase activity); Escherichia coli [Song 2000]
- K28A (hydrolysis of casein, SulA-MBP or benzyloxycarbonyl-GGL-7-amido-4-methylcoumarin is less than 20% of the activity of the wild-type enzyme); Haemophilus influenzae [Ramachandran 2002]
- K80T (amidolytic ativity is 20-40% of the activity of the wild-type enzyme, caseinolytic activity is 40-60% of the activity of the wild-type enzyme, activity with SulA-MBP fusion protein is unchanged, ATPase activity is unchanged); Escherichia coli [Song 2000]
- L199Q (clpY mutant, the mutant shows altered interaction with SulA substrates, wild-type and mutant, and altered induction by arabinose or glutamate compared to the wild-type, overview. SulA accumulates in the bacterial cells that express ClpY); Escherichia coli [Lien 2009a]
- L199Q (substitution in I-domain of subunit HslU. Mutation does not alter the structure of the AAA+ ring or its interactions with HslV but increases I-domain susceptibility to limited endoproteolysis. The mutation increases the rate of ATP-hydrolysis substantially, results in slower degradation of some proteins but faster degradation of other substrates, and markedly changes the preference of HslUV for initiating degradation at the N-terminus or C-terminus of model substrates); Escherichia coli [Baytshtok 2016]
- L88A (the mutation leads to a tighter binding between HslV and HslU and a dramatic stimulation of both the proteolytic and ATPase activities. Furthermore, the HslV mutant shows a more than 7fold increase of basal hydrolytic activities toward small peptides and unstructured proteins); Escherichia coli [Park 2013]
- L88F (the muattion increases the peptidolytic activity of HslV in both the absence and presence of HslU and stimulates the ATPase activity of HslU more than wild type HslV); Escherichia coli [Park 2013]
- L88G (the HslV mutant shows a marked increase of basal hydrolytic activities toward small peptides and unstructured proteins); Escherichia coli [Park 2013]
- L88S (the HslV mutant shows a marked increase of basal hydrolytic activities toward small peptides and unstructured proteins); Escherichia coli [Park 2013]
- L88W (the muattion increases the peptidolytic activity of HslV in both the absence and presence of HslU and stimulates the ATPase activity of HslU more than wild type HslV); Escherichia coli [Park 2013]
- M187I (clpY mutant, the mutant shows altered interaction with SulA substrates, wild-type and mutant, and altered induction by arabinose or glutamate compared to the wild-type, overview); Escherichia coli [Lien 2009a]
- N141L/N142L (the ClpY loop 1 mutant is defective in complete degradation of SulA); Escherichia coli [Lien 2009a]
- N205K (clpY mutant, the mutant shows altered interaction with SulA substrates, wild-type and mutant, and altered induction by arabinose or glutamate compared to the wild-type, overview); Escherichia coli [Lien 2009a]
- Q148L/Q149L/Q150L (the ClpY loop 1 mutant shows altered substrate recognition and binding, but shows normal activity similar to that of the wild-type ClpY); Escherichia coli [Lien 2009a]
- Q198L/Q200L (clpY mutant, the mutant shows altered interaction with SulA substrates, wild-type and mutant, and altered induction by arabinose or glutamate compared to the wild-type, overview); Escherichia coli [Lien 2009a]
- Q311_I312insGGGGG (5 Gly insertion, amidolytic ativity, caseinolytic activity and activity with SulA-MBP fusion protein are less than 20% of the activity of the wild-type enzyme, ATPase activity is 20-40% of the activity of the wild-type enzyme); Escherichia coli [Song 2000]
- R35A (hydrolysis of casein, SulA-MBP or benzyloxycarbonyl-GGL-7-amido-4-methylcoumarin is less than 20% of the activity of the wild-type enzyme); Haemophilus influenzae [Ramachandran 2002]
- R393A (amidolytic ativity, caseinolytic activity, activity with SulA-MBP fusion protein and ATPase activity is less than 20% of the activity of the wild-type enzyme); Escherichia coli [Song 2000]
- R86A (the mutant shows little peptidolytic activity compared to the wild type); Escherichia coli [Park 2013]
- R86D (hydrolysis of casein, SulA-MBP or benzyloxycarbonyl-GGL-7-amido-4-methylcoumarin is less than 20% of the activity of the wild-type enzyme); Haemophilus influenzae [Ramachandran 2002]
- R86G (ATP inhibits the degradation of unfolded proteins by HslV. This inhibitory effect of ATP is markedly diminished by substitution of the Arg86 residue located in the apical pore of HslV with Gly); Escherichia coli [Lee 2007a]
- R89A (the mutant shows little peptidolytic activity compared to the wild type); Escherichia coli [Park 2013]
- R89A/K90A (hydrolysis of casein, SulA-MBP or benzyloxycarbonyl-GGL-7-amido-4-methylcoumarin is less than 20% of the activity of the wild-type enzyme); Haemophilus influenzae [Ramachandran 2002]
- R89D (hydrolysis of casein, SulA-MBP or benzyloxycarbonyl-GGL-7-amido-4-methylcoumarin is 40-60% of the activity of the wild-type enzyme); Haemophilus influenzae [Ramachandran 2002]
- R89D/K90E (hydrolysis of casein and SulA-MBP is less than 20% of the activity of the wild-type enzyme, hydrolysis of benzyloxycarbonyl-GGL-7-amido-4-methylcoumarin is higher than that of the wild-type enzyme); Haemophilus influenzae [Ramachandran 2002]
- S103A (50% of the activity of the wild-type enzyme with benzyloxycarbonyl-GGL-7-amido-4-methylcoumarin in presence of the ATPase component HslU); Escherichia coli [Yoo 1997a]
- S124A (3% of the activity of the wild-type enzyme with benzyloxycarbonyl-GGL-7-amido-4-methylcoumarin in presence of the ATPase component HslU); Escherichia coli [Yoo 1997a]
- S143A (95% of the activity of the wild-type enzyme with benzyloxycarbonyl-GGL-7-amido-4-methylcoumarin in presence of the ATPase component HslU); Escherichia coli [Yoo 1997a]
- S172A (1% of the activity of the wild-type enzyme with benzyloxycarbonyl-GGL-7-amido-4-methylcoumarin in presence of the ATPase component HslU); Escherichia coli [Yoo 1997a]
- S5A (124% of the activity of the wild-type enzyme with benzyloxycarbonyl-GGL-7-amido-4-methylcoumarin in presence of the ATPase component HslU); Escherichia coli [Yoo 1997a]
- T387_E388insGGGGG (5 Gly insertion, amidolytic ativity is unchanged, caseinolytic activity is 60-80% of the activity of the wild-type enzyme, ATPase activity is unchanged); Escherichia coli [Song 2000]
- V112A (hydrolysis of casein, SulA-MBP or benzyloxycarbonyl-GGL-7-amido-4-methylcoumarin is less than 20% of the activity of the wild-type enzyme); Haemophilus influenzae [Ramachandran 2002]
- V92A (mutation of the GYVG motif residues affects protein unfolding, ATP hydrolysis, affinity for ADP, and interaction of HslU and HslV, overview); Escherichia coli [Park 2005]
- V92G (amidolytic activity, activity with casein and ATPase activity are unchanged, activity with SulA-MBP fusion protein is less than 20% of the activity of the wild-type enzyme); Escherichia coli [Song 2000]
- V92I (mutation of the GYVG motif residues affects protein unfolding, ATP hydrolysis, affinity for ADP, and interaction of HslU and HslV, overview); Escherichia coli [Park 2005]
- V92S (mutation of the GYVG motif residues affects protein unfolding, ATP hydrolysis, affinity for ADP, and interaction of HslU and HslV, overview); Escherichia coli [Park 2005]
- Y91A (mutation of the GYVG motif residues affects protein unfolding, ATP hydrolysis, affinity for ADP, and interaction of HslU and HslV, overview); Escherichia coli [Park 2005]
- Y91A (site-directed mutagenesis of the HslU GYVG pore loop, the mutant shows no remaining activity, the mutant hydrolyzes ATP and stimulates HslV peptidase activity); Escherichia coli [Sundar 2012]
- Y91F (mutation of the GYVG motif residues affects protein unfolding, ATP hydrolysis, affinity for ADP, and interaction of HslU and HslV, overview); Escherichia coli [Park 2005]
- Y91F (site-directed mutagenesis of the HslU GYVG pore loop, the mutant shows reduced activity, the mutant hydrolyzes ATP and stimulates HslV peptidase activity); Escherichia coli [Sundar 2012]
- Y91G (amidolytic ativity is 40-60% of the activity of the wild-type enzyme, caseinolytic activity is 40-60% of the activity of the wild-type enzyme, activity with SulA-MBP fusion protein is less than 20% of the activity of the wild-type enzyme, ATPase activity is unchanged); Escherichia coli [Song 2000]
- Y91S (mutation of the GYVG motif residues affects protein unfolding, ATP hydrolysis, affinity for ADP, and interaction of HslU and HslV, overview); Escherichia coli [Park 2005]

Subunits:
- ClpYQ is a two-component ATP-dependent protease in which ClpQ is the peptidase subunit and ClpY is the ATPase and the substrate-binding subunit. ClpY has three domains, N, I, and C, and these domains are discrete and exhibit different binding preferences; Escherichia coli [Lien 2009a]
- ClpYQ is an ATP-dependent protease that consists of an ATPase large subunit, ClpY, and a peptidase small subunit, ClpQ. Six identical subunits of both ClpY and ClpQ self-assemble into an oligomeric ring, and two rings of each subunit, two ClpQ rings surrounded by single ClpY rings, form a dumbbell shape complex; Escherichia coli [Lee 2003]
- HslV and HslU form cylindrical four-ring structures in which the HslV dodecamer is flanked at each end by a HslU ring; Escherichia coli [Rohrwild 1997]
- HslVU is a ATP-dependent protease composed of two multimeric complexes: the hslU ATPase and the HslV peptitase; Escherichia coli [Huang 1997]
- HslVU is an ATP-dependent protease consisting of two multimeric components: the HslU ATPase and the HslV peptidase; Escherichia coli [Yoo 1997b]
- HslVU protease is a two-component protease in which HslV harbors the peptidase activity, while HslU provides an essential ATPase activity; Escherichia coli [Yoo 1996]
- mathematical models for stochastically assembled HslV dodecamers, overview; Escherichia coli [Lee 2009]
- structure analysis using crystal structure PDB code 1G4A, the GYVG motif is essential for enzyme complex activity, overview; Escherichia coli [Park 2005]
- the HslUV complex is an assembly of heat shock locus gene products U and V. The formation of the complete complex is essential for the proteasome to carry out its biochemical and physiological role in the parasite, namely to degrade specific target proteins in an ATP-dependent chaperone assisted manner. Homology modeling, molecular docking and computational alanine scanning to model the complex, are used to predict the binding mode of PfHslU-V interaction and to predict the binding-energy hot-spots in protein-protein interface, respectively; Plasmodium falciparum [Subramaniam 2009]
- the crystal strcuture shows that HslU forms a hexamer with a pore at one end and HslV forms a dodecamer with translocation pores at both ends of two back-to-back stacked hexameric rings; Escherichia coli [Wang 2001a]
- the subunits of ClpY and ClpQ are arranged in hexagonal rings. The structure of ClpQ is a double hexameric ring; Escherichia coli [Kessel 1996]
- x * 19000, HslV protein, SDS-PAGE; Escherichia coli [Yoo 1996]
- x * 19095, calculation from nucleotide sequence; Escherichia coli [Chuang 1993]
- dimer (wild-type enzyme); Escherichia coli [Burton 2005]
- dodecamer; Escherichia coli, Haemophilus influenzae [Rashid 2012]
- dodecamer (12 * 23500, calculated from amino acid sequence); Leishmania donovani [Chrobak 2012]
- dodecamer (HslV protease component); Haemophilus influenzae [Shi 2014]
- dodecamer (HslV, the proteolytic active sites are sequestered in the inner chamber of HslV); Escherichia coli [Park 2005]
- dodecamer (HslVU, a two-component proteasome-related prokaryotic system is composed of HslV protease and HslU ATPase. HslV protomers assemble in a dodecamer of two-stacked hexameric rings that form a complex with HslU hexamers. Structural analyses of protomer interfaces in HslV dodecamer suggests that HslV interfaces involve extensive area in which major determinants for function and stability constitute hot spots); Escherichia coli [Azim 2007]
- dodecamer (HslVU, a two-component proteasome-related prokaryotic system is composed of HslV protease and HslU ATPase. HslV protomers assemble in a dodecamer of two-stacked hexameric rings that form a complex with HslU hexamers. Structural analysis of protomer interfaces in HslV dodecamer suggests that HslV interfaces involve extensive area in which major determinants for function and stability constitute hot spots); Thermotoga maritima [Azim 2007]
- hexamer (HslU); Escherichia coli [Park 2005]
- hexamer (self-oligomerization of each ClpQ and ClpY, four hexamers constitute a dumb-bell-shaped complex ina Y6Q6Q6Y6 configuration); Escherichia coli [Kuo 2004]
- hexamer (the HslU12HslV12 protease-chaperone complex); Haemophilus influenzae [Kwon 2004]
- homododecamer (12 * 20000, SDS-PAGE); Escherichia coli [Park 2013]
- monomer (recombinant mutant I37A, predominantly); Escherichia coli [Burton 2005]
- oligomer (HslVU is a bacterial ATP-dependent protease consisting of hexameric HslU ATPase and dodecameric HslV protease. HslV has 12 active sites among the 14beta-subunits that can potentially contribute to proteolytic activity); Escherichia coli [Lee 2009]

Molecular weight:
- 19000 Da (x * 19000, HslV protein, SDS-PAGE); Escherichia coli [Yoo 1996]
- 190000 Da (gel filtration); Leishmania donovani [Chrobak 2012]
- 19095 Da (x * 19095, calculation from nucleotide sequence); Escherichia coli [Chuang 1993]
- 20000 Da (12 * 20000, SDS-PAGE); Escherichia coli [Park 2013]
- 220000 Da (ClpQ in presence of ATP); Escherichia coli [Kessel 1996]
- 220000 Da (gel filtration); Escherichia coli [Kessel 1996]
- 230000 Da (HslV protease component); Haemophilus influenzae [Shi 2014]
- 23500 Da (12 * 23500, calculated from amino acid sequence); Leishmania donovani [Chrobak 2012]
- 250000 Da (purified HslV in presence or absence of ATP, gel filtration); Escherichia coli [Yoo 1996]

pH optimum:
- 7.5 (assay at); Escherichia coli [Azim 2005]
- 7.6 (assay at); Escherichia coli [Burton 2005, Sundar 2012]
- 7.8 (assay at); Haemophilus influenzae [Kwon 2004]
- 8 (assay at); Escherichia coli [Park 2005, Lee 2009, Hsieh 2011, Sundar 2010]

Temperature optimum:
- 30 °C (assay at); Haemophilus influenzae, Escherichia coli [Kwon 2004, Kuo 2004]
- 37 °C (assay at); Escherichia coli [Park 2005, Burton 2005, Azim 2005, Lee 2009, Hsieh 2011, Sundar 2010, Sundar 2012]

Stability:
- rapid freezing and thawing inactivates; Escherichia coli [Yoo 1996]

Storage:
- -70°C, stable for at least 1 month in presence of 20% glycerol and 1 mM dithiothreitol; Escherichia coli [Yoo 1996]
- 4°C rapid inactivation in absence of dithiothreitol; Escherichia coli [Yoo 1996]

Crystal structure:
- asymmetric HslU(DELTAI)6HslV12 complex.HslV can be activated by binding of a hexameric HslU(DELTAI)6 ring lacking the I domain; Haemophilus influenzae [Kwon 2003]
- crystal structure of an 820000 Da relative molecular mass complex of the ATPase HslU and the protease component HslV, sitting drop vapour diffusion against a reservoir containing 100 mM sodium cacodylate pH 6.5, 15% glycerol, 10.5% polyethylene glycol PEG 8K and 500 mM (NH4)2SO4; Escherichia coli [Bochtler 2000]
- hanging-drop vapor diffusion method. 3.0 A resolution crystal structure of hslV with an HslU hexamer bound at one end of an HslV dodecamer. The structure shows that the central pores of the ATPase and peptidase are next to each other and alligned; Escherichia coli [Wang 2001b]
- mutant enzyme L88A, hanging drop vapor diffusion method, using 0.1 M Tris-HCl (pH 8.0), 28% (v/v) PEG monomethyl ether 550, and 0.2 M ammonium formate; Escherichia coli [Park 2013]
- purified recombinant CodX and CodW and hybrid complexes with Escherichia coli enzymes CodW-HslU and HslV-CodX, X-ray diffraction strucure determination and analysis at 3.5-4.6 A resolution, the co-crystals contain lattice-translocation defects, correction, application of the lattice-translocation defect theory to atomic models, overview; Bacillus subtilis [Wang 2005]
- purified recombinant HslU and HslV and hybrid complexes with Bacillus subtilis enzymes CodW-HslU and HslV-CodX, X-ray diffraction strucure determination and analysis at 3.5-4.6 A resolution, the co-crystals contain lattice-translocation defects, correction, application of the lattice-translocation defect theory to atomic models, overview; Escherichia coli [Wang 2005]
- quarternary arrangement of hslU and hslV in a cocrystal; Escherichia coli [Bochtler 2001]
- sitting drop vapor diffusion method; Bacillus subtilis [Rho 2008]
- sitting drop vapor difussion against a reservoir containing 100 mM Hepes/NaOH at pH 7.5, 200 mM sodium acetate, 0.02% NaN3 and between 9% and 14% ethanol; Escherichia coli [Bochtler 1997]
- the crystal strcuture shows that HslU forms a hexamer with a pore at one end and HslV forms a dodecamer with translocation pores at both ends of two back-to-back stacked hexameric rings; Escherichia coli [Wang 2001a]
- wild-type or HslV-HsvU complexed with resorufin casein, hanging-drop vapor diffusion method; Escherichia coli [Song 2000]

Cloning:
- expressed in Escherichia coli BW21135 cells; Escherichia coli [Park 2013]
- expressed in Escherichia coli KY2266 cells; Leishmania donovani [Chrobak 2012]
- expression of His-tagged HslU and HslV in Escherichia coli; Escherichia coli [Sundar 2010]
- expression of His-tagged wild-type and mutant enzymes in BW25113 DELTAhslVU::kan cells; Escherichia coli [Lee 2009]
- expression of wild-type and mutant enzyme sin Saccharomyces cerevisiae strain EGY48 containing plasmid BD-sulA or BD-sulA mutant M89I; Escherichia coli [Hsieh 2011]
- gene clpQY or hslVU, expression of diverse gene constructs, e.g. as lacZ fusion constructs, and of truncated variants, in AC3112 cells, analysis of regulation of gene expression, overview. The stem-loop secondary structure of 5'-UTR of clpQ+Y+ is responsible for its mRNA stability; Escherichia coli [Lien 2009b]
- gene clpY and gene clpQ, DNA and amino acid sequence determination and analysis, subcloning and expression in Escherichia coli strain DH5alpha; Staphylococcus aureus [Frees 2005]
- genes clpQ and clpY, DNA sequence determination, overexpression in a Lon protease-deficient mutant strain suppresses expression of the cps gene and of mucoid phenotype; Escherichia coli [Kuo 2004]
- genes clpY, co-expression of ClpQ and ClpY mutants in AC3112 cells. Co-expression of ClpY with HA-tagged SulA and mutant SulA M89I, RcsA, RpoH, and TraJ molecules in the yeast two-hybrid system, expression of recombinant ClpYQ mutants; Escherichia coli [Lien 2009a]
- HslU and HslV were coexpressed in BL21 (DE3) pLysS cells; Haemophilus influenzae, Escherichia coli [Koodathingal 2009]
- mutant enzymes K80T, E286Q, E312Q, R325E, R393A, DELTA137-150, DELTA175-209, DELTA111-239, E266Q, Es66Q/E385K, I312W, ins(264,265), Ins(311, 312), Ins(387,388), Ins(435,436), DELTA432-443, E436A/D437A, E436K/D437K, E88Q, E88Q/E266Q, Y91G, V92G, G93A, E95W, DELTA88-92, DELTA89-92; Escherichia coli [Song 2000]
- overexpression of His-tagged HslU and HslUV in strain BB101; Escherichia coli [Burton 2005]
- the amplified fragment coding for HslV-EFHHHHHH is cloned into pET12b usind restriction sites Nde and SalI, expression in Escherichia coli; Escherichia coli [Bochtler 1997]

Purification:
- recombinant His-tagged enzyme from Escherichia coli strain BL21(DE3) by nickel affinity chromatography; Haemophilus influenzae [Kwon 2004]
- recombinant His-tagged HslU and HslUV from strain BB101 by nickel affinity and ion exchange chromatography, and gel filtration; Escherichia coli [Burton 2005]
- recombinant His-tagged HslU and HslV from Escherichia coli by nickel affinity chromatography and gel filtration; Escherichia coli [Sundar 2010]
- recombinant His-tagged wild-type and mutant enzymes from BW25113 DELTAhslVU::kan cells by nickel affinity chromatography; Escherichia coli [Lee 2009]

Names used:
- AAA+ HslUV protease; Escherichia coli [Burton 2005, Sundar 2012]
- AAA+ protease HslUV; Escherichia coli [Sundar 2010]
- ATP-dependent protease; Escherichia coli [Lien 2009b]
- ClpQY; Plasmodium falciparum [Ambro 2012]
- ClpYQ; Staphylococcus aureus, Escherichia coli, Haemophilus influenzae [Frees 2005, Burton 2005, Koodathingal 2009, Lien 2009a, Hsieh 2011]
- ClpYQ complex; Escherichia coli [Lien 2009b]
- ClpYQ protease; Escherichia coli [Kuo 2004, Lien 2009a]
- CodW; Bacillus subtilis [Rho 2008]
- CodW-CodX; Bacillus subtilis [Wang 2005]
- HslU ATPase; Escherichia coli [Park 2005]
- HslU chaperone; Escherichia coli [Azim 2005]
- HslU/HslV; Trypanosoma cruzi [Barboza 2012]
- HslUV; Escherichia coli, Haemophilus influenzae, Trypanosoma brucei, Plasmodium falciparum [Park 2005, Kwon 2004, Burton 2005, Koodathingal 2009, Yakamavich 2008, Lien 2009a, Hsieh 2011, Sundar 2010, Sundar 2012, Ambro 2012]
- HslUV complex; Escherichia coli [Azim 2005, Lien 2009b]
- HslUV protease; Escherichia coli [Kuo 2004, Yakamavich 2008, Lien 2009a]
- HslUV protease-chaperone complex; Haemophilus influenzae [Kwon 2004]
- HslUV serovar Canicola; Leptospira interrogans [Dong 2017]
- HslV; Trypanosoma cruzi, Leishmania donovani [Barboza 2012, Chrobak 2012]
- HslV peptidase; Escherichia coli, Trypanosoma cruzi, Haemophilus influenzae [Park 2005, Azim 2005, Barboza 2012, Rashid 2012]
- HslV protease; Escherichia coli, Haemophilus influenzae, Thermotoga maritima [Azim 2005, Azim 2007, Lee 2009, Park 2013, Shi 2014]
- HslV-HslU; Escherichia coli [Wang 2005]
- hslVU; Escherichia coli, Trypanosoma cruzi [Park 2008, Barboza 2012]
- hslVU (ATP-dependent protease consisting of two heat shock proteins, the HslU ATPase and HslV peptidase); Escherichia coli [Lee 2007a, Lee 2007b]
- hslVU (a two-component protease complex, which consists of the HslV peptidase and the HslU ATPase); Escherichia coli [Park 2013]
- HslVU ATP-dependent protease; Escherichia coli [Lee 2009]
- HslVU protease; Escherichia coli [Lau-Wong 2008]
- HslVU protease (made of proteolytic (HslV) and regulatory (HslU) subunits); Trypanosoma brucei, Leishmania major [Mbang-Benet 2014]
- LINF_150005800 (gene name, isoform HslU1); Leishmania major [Kebe 2019]
- PfHslUV; Plasmodium falciparum [Subramaniam 2009]

References:
[Bochtler 1997] Bochtler, M.; Ditzel, L.; Groll, M.; Huber, R. Crystal structure of heat shock locus V (HslV) from Escherichia coli (1997), Proc. Natl. Acad. Sci. USA, 94, 6070-6074.
[Bochtler 2000] Bochtler, M.; Hartmann, C.; Song, H.K.; Bourenkov, G.P.; Bartunik, H.D.; Huber R. The structures of HslU and the ATP-dependent protease HslU-HslV (2000), Nature, 403, 800-805.
[Chuang 1993] Chuang, S.E.; Burland, V.; Plunkett, G.III; Daniels, D.L.; Blattner, F.R. Sequence analysis of four new heat-shock genes constituting the hslTS/ibpAB and hslVU operons in Escherichia coli (1993), Gene, 134, 1-6.
[Yoo 1997a] Yoo, S.J.; Shim, Y.K.; Seong, I.S.; Seol, J.H.; Kang, M.S.; Chung, C.H. Mutagenesis of two N-terminal Thr and five Ser residues in HslV, the proteolytic component of the ATP-dependent HslVU protease (1997), FEBS Lett., 412, 57-60.
[Yoo 1996] Yoo, S.J.; Seol, J.H.; Shin, D.H.; Rohrwild, M.; Kang, M.S.; Tanaka, K.; Goldberg, A.L.; Chung, C.H. Purification and characterization of the heat shock proteins HslV and HslU that form a new ATP-dependent protease in Escherichia coli (1996), J. Biol. Chem., 271, 14035-14040.
[Yoo 1997b] Yoo, S.J.; Seol, J.H.; Seong, I.S.; Kang, M.S.; Chung, C.H. ATP binding, but not its hydrolysis, is required for assembly and proteolytic activity of the HslVU protease in Escherichia coli (1997), Biochem. Biophys. Res. Commun., 238, 581-585.
[Bochtler 2001] Bochtler, M.; Song, H.K.; Hartmann, C.; Ramachandran, R.; Huber, R. The quaternary arrangement of HslU and HslV in a cocrystal: a response to Wang, Yale (2001), J. Struct. Biol., 135, 281-293.
[Huang 1997] Huang, H.; Goldberg, A.L. Proteolytic activity of the ATP-dependent protease HslVU can be uncoupled from ATP hydrolysis (1997), J. Biol. Chem., 272, 21364-21372.
[Lee 2003] Lee, Y.Y.; Chang, C.F.; Kuo, C.L.; Chen, M.C.; Yu, C.H.; Lin, P.I.; Wu, W.F. Subunit oligomerization and substrate recognition of the Escherichia coli ClpYQ (HslUV) protease implicated by in vivo protein-protein interactions in the yeast two-hybrid system (2003), J. Bacteriol., 185, 2393-2401.
[Song 2000] Song, H.K.; Hartmann, C.; Ramachandran, R.; Bochtler, M.; Behrendt, R.; Moroder, L.; Huber, R. Mutational studies on HslU and its docking mode with HslV (2000), Proc. Natl. Acad. Sci. USA, 97, 14103-14108.
[Wang 2001a] Wang, J. A corrected quaternary arrangement of the peptidase HslV and atpase HslU in a cocrystal structure (2001), J. Struct. Biol., 134, 15-24.
[Wang 2001b] Wang, J.; Song, J.J.; Franklin, M.C.; Kamtekar, S.; Im, Y.J.; Rho, S.H.; Seong, I.S.; Lee, C.S.; Chung, C.H.; Eom, S.H. Crystal structures of the HslVU peptidase-ATPase complex reveal an ATP-dependent proteolysis mechanism (2001), Structure, 9, 177-184.
[Rohrwild 1997] Rohrwild, M.; Pfeifer, G.; Santarius, U.; Muller, S.A.; Huang, H.C.; Engel, A.; Baumeister, W.; Goldberg, A.L. The ATP-dependent HslVU protease from Escherichia coli is a four-ring structure resembling the proteasome (1997), Nat. Struct. Biol., 4, 133-139.
[Kessel 1996] Kessel, M.; Wu, W.; Gottesman, S.; Kocsis, E.; Steven, A.C.; Maurizi, M.R. Six-fold rotational symmetry of ClpQ, the E. coli homolog of the 20S proteasome, and its ATP-dependent activator, ClpY (1996), FEBS Lett., 398, 274-278.
[Ramachandran 2002] Ramachandran, R.; Hartmann, C.; Song, H.K.; Huber, R.; Bochtler, M. Functional interactions of HslV (ClpQ) with the ATPase HslU (ClpY) (2002), Proc. Natl. Acad. Sci. USA, 99, 7396-7401.
[Kwon 2003] Kwon, A.R.; Kessler, B.M.; Overkleeft, H.S.; McKay, D.B. Structure and reactivity of an asymmetric complex between HslV and I-domain deleted HslU, a prokaryotic homolog of the eukaryotic proteasome (2003), J. Mol. Biol., 330, 185-195.
[Wang 2005] Wang, J.; Rho, S.H.; Park, H.H.; Eom, S.H. Correction of X-ray intensities from an HslV-HslU co-crystal containing lattice-translocation defects (2005), Acta Crystallogr. Sect. D, 61, 932-941.
[Frees 2005] Frees, D.; Thomsen, L.E.; Ingmer, H. Staphylococcus aureus ClpYQ plays a minor role in stress survival (2005), Arch. Microbiol., 183, 286-291.
[Park 2005] Park, E.; Rho, Y.M.; Koh, O.J.; Ahn, S.W.; Seong, I.S.; Song, J.J.; Bang, O.; Seol, J.H.; Wang, J.; Eom, S.H.; Chung, C.H. Role of the GYVG pore motif of HslU ATPase in protein unfolding and translocation for degradation by HslV peptidase (2005), J. Biol. Chem., 280, 22892-22898.
[Kwon 2004] Kwon, A.R.; Trame, C.B.; McKay, D.B. Kinetics of protein substrate degradation by HslUV (2004), J. Struct. Biol., 146, 141-147.
[Kuo 2004] Kuo, M.S.; Chen, K.P.; Wu, W.F. Regulation of RcsA by the ClpYQ (HslUV) protease in Escherichia coli (2004), Microbiology, 150, 437-446.
[Burton 2005] Burton, R.E.; Baker, T.A.; Sauer, R.T. Nucleotide-dependent substrate recognition by the AAA+ HslUV protease (2005), Nat. Struct. Mol. Biol., 12, 245-251.
[Azim 2005] Azim, M.K.; Goehring, W.; Song, H.K.; Ramachandran, R.; Bochtler, M.; Goettig, P. Characterization of the HslU chaperone affinity for HslV protease. [Erratum to document cited in CA143:073777] (2005), Protein Sci., 14, 2484.
[Lee 2007a] Lee, J.W.; Park, E.; Bang, O.; Eom, S.H.; Cheong, G.W.; Chung, C.H.; Seol, J.H. Nucleotide triphosphates inhibit the degradation of unfolded proteins by HslV peptidase (2007), Mol. Cell, 23, 252-257.
[Lau-Wong 2008] Lau-Wong, I.C.; Locke, T.; Ellison, M.J.; Raivio, T.L.; Frost, L.S. HslVU protease (2008), Mol. Microbiol., 67, 516-527.
[Azim 2007] Azim, M.K.; Noor, S. Characterization of protomer interfaces in HslV protease, the bacterial homologue of 20S proteasome (2007), Protein J., 26, 213-219.
[Rho 2008] Rho, S.; Park, H.H.; Kang, G.B.; Im, Y.J.; Kang, M.S.; Lim, B.K.; Seong, I.S.; Seol, J.; Chung, C.H.; Wang, J.; Eom, S.H. Crystal structure of Bacillus subtilis CodW, a noncanonical HslV-like peptidase with an impaired catalytic apparatus (2008), Proteins Struct. Funct. Bioinform., 71, 1020-1026.
[Park 2008] Park, E.; Lee, J.W.; Eom, S.H.; Seol, J.H.; Chung, C.H. Binding of MG132 or deletion of the Thr active sites in HslV subunits increases the affinity of HslV protease for HslU ATPase and makes this interaction nucleotide-independent (2008), J. Biol. Chem., 283, 33258-33266.
[Koodathingal 2009] Koodathingal, P.; Jaffe, N.E.; Kraut, D.A.; Prakash, S.; Fishbain, S.; Herman, C.; Matouschek, A. ATP-dependent proteases differ substantially in their ability to unfold globular proteins. (2009), J. Biol. Chem., 284, 18674-18684.
[Subramaniam 2009] Subramaniam, S.; Mohmmed, A.; Gupta, D. Molecular modeling studies of the interaction between Plasmodium falciparum HslU and HslV subunits. (2009), J. Biomol. Struct. Dyn., 26, 473-479.
[Yakamavich 2008] Yakamavich, J.A.; Baker, T.A.; Sauer, R.T. Asymmetric nucleotide transactions of the HslUV protease (2008), J. Mol. Biol., 380, 946-957.
[Lee 2007b] Lee, J.W.; Park, E.; Bang, O.; Eom, S.H.; Cheong, G.W.; Chung, C.H.; Seol, J.H. Nucleotide triphosphates inhibit the degradation of unfolded proteins by HslV peptidase (2007), Mol. Cells, 23, 252-257.
[Lien 2009a] Lien, H.Y.; Shy, R.S.; Peng, S.S.; Wu, Y.L.; Weng, Y.T.; Chen, H.H.; Su, P.C.; Ng, W.F.; Chen, Y.C.; Chang, P.Y.; Wu, W.F. Characterization of the Escherichia coli ClpY (HslU) substrate recognition site in the ClpYQ (HslUV) protease using the yeast two-hybrid system (2009), J. Bacteriol., 191, 4218-4231.
[Lee 2009] Lee, J.W.; Park, E.; Jeong, M.S.; Jeon, Y.J.; Eom, S.H.; Seol, J.H.; Chung, C.H. HslVU ATP-dependent protease utilizes maximally six among twelve threonine active sites during proteolysis (2009), J. Biol. Chem., 284, 33475-33484.
[Lien 2009b] Lien, H.Y.; Yu, C.H.; Liou, C.M.; Wu, W.F. Regulation of clpQY (hslVU) gene expression in Escherichia coli (2009), Open Microbiol. J., 3, 29-39.
[Barboza 2012] Barboza, N.R.; Cardoso, J.; de Paula Lima, C.V.; Soares, M.J.; Gradia, D.F.; Hangai, N.S.; Bahia, M.T.; Lana, M.; Krieger, M.A.; Sa, R.G. Expression profile and subcellular localization of HslV, the proteasome related protease from Trypanosoma cruzi (2012), Exp. Parasitol., 130, 171-177.
[Hsieh 2011] Hsieh, F.C.; Chen, C.T.; Weng, Y.T.; Peng, S.S.; Chen, Y.C.; Huang, L.Y.; Hu, H.T.; Wu, Y.L.; Lin, N.C.; Wu, W.F. Stepwise activity of ClpY (HslU) mutants in the processive degradation of Escherichia coli ClpYQ (HslUV) protease substrates (2011), J. Bacteriol., 193, 5465-5476.
[Sundar 2010] Sundar, S.; McGinness, K.E.; Baker, T.A.; Sauer, R.T. Multiple sequence signals direct recognition and degradation of protein substrates by the AAA+ protease HslUV (2010), J. Mol. Biol., 403, 420-429.
[Sundar 2012] Sundar, S.; Baker, T.A.; Sauer, R.T. The I domain of the AAA+ HslUV protease coordinates substrate binding, ATP hydrolysis, and protein degradation (2012), Protein Sci., 21, 188-198.
[Mbang-Benet 2014] Mbang-Benet, D.E.; Sterkers, Y.; Morelle, C.; Kebe, N.M.; Crobu, L.; Portales, P.; Coux, O.; Hernandez, J.F.; Meghamla, S.; Pages, M.; Bastien, P. The bacterial-like HslVU protease complex subunits are involved in the control of different cell cycle events in trypanosomatids (2014), Acta Trop., 131, 22-31.
[Rashid 2012] Rashid, Y.; Kamran Azim, M.; Saify, Z.S.; Khan, K.M.; Khan, R. Small molecule activators of proteasome-related HslV peptidase (2012), Bioorg. Med. Chem. Lett., 22, 6089-6094.
[Chrobak 2012] Chrobak, M.; Foerster, S.; Meisel, S.; Pfefferkorn, R.; Foerster, F.; Clos, J. Leishmania donovani HslV does not interact stably with HslU proteins (2012), Int. J. Parasitol., 42, 329-339.
[Park 2013] Park, E.; Lee, J.W.; Yoo, H.M.; Ha, B.H.; An, J.Y.; Jeon, Y.J.; Seol, J.H.; Eom, S.H.; Chung, C.H. Structural alteration in the pore motif of the bacterial 20S proteasome homolog HslV leads to uncontrolled protein degradation (2013), J. Mol. Biol., 425, 2940-2954.
[Ambro 2012] Ambro, L.; Pevala, V.; Bauer, J.; Kutejova, E. The influence of ATP-dependent proteases on a variety of nucleoid-associated processes (2012), J. Struct. Biol., 179, 181-192.
[Shi 2014] Shi, L.; Kay, L.E. Tracing an allosteric pathway regulating the activity of the HslV protease (2014), Proc. Natl. Acad. Sci. USA, 111, 2140-2145.
[Dong 2017] Dong, S.; Hu, W.; Ge, Y.; Ojcius, D.; Lin, X.; Yan, J. A leptospiral AAA+ chaperone-Ntn peptidase complex, HslUV, contributes to the intracellular survival of Leptospira interrogans in hosts and the transmission of leptospirosis (2017), Emerg. Microbes Infect., 6, e105 .
[Kebe 2019] Kebe, N.M.; Samanta, K.; Singh, P.; Lai-Kee-Him, J.; Apicella, V.; Payrot, N.; Lauraire, N.; Legrand, B.; Lisowski, V.; Mbang-Benet, D.E.; Pages, M.; Bastien, P.; Kajava, A.V.; Bron, P.; Hernandez, J.F.; Coux, O. The HslV protease from Leishmania major and its activation by C-terminal HslU peptides (2019), Int. J. Mol. Sci., 20, 1021 .
[Baytshtok 2016] Baytshtok, V.; Fei, X.; Grant, R.A.; Baker, T.A.; Sauer, R.T. A structurally dynamic region of the HslU intermediate domain controls protein degradation and ATP hydrolysis (2016), Structure, 24, 1766-1777 .